inosine 5'-phosphate degradation
Source: HumanCyc, through Pathway Commons. Organism: Homo sapiens.
Genes (6): IMPDH1, IMPDH2, NT5C2, NT5E, PNP, XDH
Small molecules (8): 4-carbamoyl-1-(5-O-phosphonato-beta-D-ribofuranosyl)-1H-imidazol-3-ium-5-olate; 5'-xanthylate(2-); 7,9-dihydro-1H-purine-2,6,8(3H)-trione; 9H-xanthine; IMP(2-); alpha-D-ribose 1-phosphate(2-); hydrogenphosphate; xanthosine
Pathway Commons derived these pairs by rule from the database's reactions. Any PMIDs belong to those reactions, and may not test the pair.

Network:
4-carbamoyl-1-(5-O-phosphonato-beta-D-ribofuranosyl)-1H-imidazol-3-ium-5-olate affects IMPDH1 [PMID 2902093, 7763314].
IMPDH1 catalyses a step that precedes the step catalysed by NT5C2 [PMID 2848805, 2902093, 7763314, 15699053, 16464785]; NT5E [PMID 2902093, 7763314].
IMPDH2 catalyses a step that precedes the step catalysed by NT5C2 [PMID 2848805, 7763314, 15699053, 16464785]; NT5E [PMID 7763314].
NT5C2 catalyses a step that precedes the step catalysed by PNP [PMID 114517, 2159925, 2737800, 2848805, 6087295, 8450671 and 8 more].
NT5E catalyses a step that precedes the step catalysed by PNP [PMID 12180982].
PNP catalyses a step that precedes the step catalysed by XDH [PMID 114517, 2104852, 2610112, 3029074, 6094556, 6771276 and 4 more].
9H-xanthine is consumed under control of XDH [PMID 6094556, 8670112, 12637268, 17301077, 23203137].
xanthosine is consumed under control of PNP [PMID 6087295, 9305963, 12180982].
hydrogenphosphate is consumed under control of PNP [PMID 114517, 412851, 1384322, 2104852, 3029074, 6771276 and 1 more].
5'-xanthylate(2-) is consumed under control of NT5C2 [PMID 2848805, 15699053]; NT5E.
IMP(2-) is consumed under control of IMPDH1 [PMID 2902093, 7763314, 7903306, 16464785]; IMPDH2 [PMID 7763314, 7903306, 16464785].
9H-xanthine is used to produce 7,9-dihydro-1H-purine-2,6,8(3H)-trione [PMID 1643670, 8343533, 8670112, 11246119, 12632927, 12637268 and 5 more].
xanthosine is used to produce 9H-xanthine, alpha-D-ribose 1-phosphate(2-) [PMID 6087295, 9305963].
hydrogenphosphate is used to produce 9H-xanthine; alpha-D-ribose 1-phosphate(2-) [PMID 2104852, 3029074, 6771276, 7488099, 12849978, 19291308].
5'-xanthylate(2-) is used to produce xanthosine [PMID 15699053].
IMP(2-) is used to produce 5'-xanthylate(2-) [PMID 7903306, 16464785].
IMPDH1 controls production of 5'-xanthylate(2-) [PMID 2902093, 7763314, 7903306, 16464785].
IMPDH2 controls production of 5'-xanthylate(2-) [PMID 7763314, 7903306, 16464785].
NT5C2 controls production of xanthosine [PMID 2848805, 15699053].
NT5E controls production of xanthosine.
PNP controls production of 9H-xanthine [PMID 6087295, 9305963, 12180982]; alpha-D-ribose 1-phosphate(2-) [PMID 114517, 412851, 2104852, 2737800, 3029074, 6087295 and 7 more].
XDH controls production of 7,9-dihydro-1H-purine-2,6,8(3H)-trione [PMID 6094556, 8670112, 9091892, 12637268, 17301077, 19158351 and 2 more].
xanthosine reacts with hydrogenphosphate [PMID 6087295, 9305963].